ferrochelatase (Ferrochelatase, hemH, UniProt P23871)

Organism: Escherichia coli K-12
EC: 4.99.1.1

Function:
Involved in ferrochelatase activity. Catalyzes the ferrous insertion into protoporphyrin IX.

Reactions catalysed:
Protoporphyrin IX + Fe2+ => 2 Hydrogen Ion + ferroheme b